Possible Homo sapiens genes, matched automatically to the figure's text: NFKB1, FAS, FASN, WNT1, WNT2, WNT2B, WNT3, WNT3A, WNT4, WNT6, WNT7A, WNT7B, WNT8A, WNT8B, WNT9A, WNT9B, WNT10A, WNT10B, WNT11, WNT16, WNT5A, WNT5B, SCD, TAFAZZIN, WWTR1, YAP1

Caption: Hypothetical model of NF-kB/SCD1 pathway based on [, ]. Activated NF-kB pathway stimulates SCD1 upregulation, which could modulate several pathways (such as Wnt/β-catenin and YAP/TAZ signalings) resulting in CSC proliferation, cancer invasiveness, and tumorigenesis.
Paper: An Overview of Lipid Droplets in Cancer and Cancer Stem Cells. L. Tirinato, et al. Stem Cells Int. 2017;2017:1656053. PMC5572636, F5
Pathway figure: NF-kB/SCD1 pathway based on [, ]
